MNXR110810: R07102

Reaction: trichloroepoxyethane (MNXM3722) = dichloroacetyl chloride (MNXM7297)
Mass and charge balanced.
Compounds:
- trichloroepoxyethane (MNXM3722; chebi:28888), C2HCl3O, charge 0, SMILES ClC1OC1(Cl)Cl
- dichloroacetyl chloride (MNXM7297; chebi:34688), C2HCl3O, charge 0, SMILES O=C(Cl)C(Cl)Cl

The same reaction in each source database:
- KEGG R07102: TCE epoxide <=> Dichloroacetyl chloride
- ModelSEED rxn04905 (R07102): TCE epoxide = Dichloroacetyl chloride
- VMH HMR_7031: Trichloroethylene epoxide => Dichloroacetyl Chloride
